# References for The Streptococcal Pore-forming CAMP Factor (CAMP-F) Family (TC 1.C.70)

Jin, T., E. Brefo-Mensah, W. Fan, W. Zeng, Y. Li, Y. Zhang, and M. Palmer. (2018). Crystal structure of the CAMP factor provides insights into its membrane-permeabilizing activity. J. Biol. Chem. 293: 11867-11877.
Lang, S. and M. Palmer. (2003). Characterization of Streptococcus agalactiae CAMP factor as a pore-forming toxin. J. Biol. Chem. 278: 38167-38173.
Zafar, A., M. Stone, S. Ibrahim, Z. Parveen, Z. Hasan, E. Khan, R. Hasan, J. Wain, and K. Bamford. (2011). Prevalent genotypes of meticillin-resistant Staphylococcus aureus: report from Pakistan. J. Med. Microbiol. 60: 56-62.